HDAC8 (Homo sapiens): relations recorded in PhosphoSitePlus

HDAC8 has its phosphorylation controlled by PRKACA [PMID 14701748, 15242608, 16809764, 31633931].